MNXR205433: reaction in the MetaNetX namespace

Reaction: (S)-carnitine + all-cis-10,13,16,19-docosatetraenoyl-CoA = 10Z,13Z,16Z,19Z-Docosatetraenoylcarnitine + CoA
Mass and charge balanced.
Compounds:
- (S)-carnitine (MNXM1105736; chebi:11060), C7H15NO3, charge 0, SMILES C[N+](C)(C)C[C@@H](O)CC(=O)[O-]
- all-cis-10,13,16,19-docosatetraenoyl-CoA (MNXM1560355; vmhM:CE4854), C43H66N7O17P3S, charge -4, SMILES CCC=CCC=CCC=CCC=CCCCCCCCCC(=O)SCCN=C([O-])CCN=C([O-])C(O)C(C)(C)COP(=O)(O)OP(=O)(O)OCC1OC(N2C=NC3=C(N)N=CN=C32)C(O)C1OP(=O)([O-])[O-]
- 10Z,13Z,16Z,19Z-Docosatetraenoylcarnitine (MNXM1560473; vmhM:M00261), C29H49NO4, charge 0, SMILES CCC=CCC=CCC=CCC=CCCCCCCCCC(=O)OC(CC(=O)[O-])C[N+](C)(C)C
- CoA (MNXM727276; chebi:57287), C21H32N7O16P3S, charge -4, SMILES CC(C)(COP(=O)([O-])OP(=O)([O-])OC[C@H]1O[C@@H](N2C=NC3=C2N=CN=C3N)[C@H](O)[C@@H]1OP(=O)([O-])[O-])[C@@H](O)C(=O)NCCC(=O)NCCS

The same reaction in each source database:
- VMH HMR_2739: L-Carnitine + all-cis-10,13,16,19-docosatetraenoyl-CoA => Coenzyme A + 10Z,13Z,16Z,19Z-Docosatetraenoylcarnitine
- VMH HMR_2741: L-Carnitine + all-cis-10,13,16,19-docosatetraenoyl-CoA => Coenzyme A + 10Z,13Z,16Z,19Z-Docosatetraenoylcarnitine
- VMH HMR_2876: L-Carnitine + all-cis-10,13,16,19-docosatetraenoyl-CoA => Coenzyme A + 10Z,13Z,16Z,19Z-Docosatetraenoylcarnitine
